Zinterol hydrochloride (USAN)
KEGG drug D06374

[Properties]
  Formula: C19H26N2O4S. HCl
  Exact mass: 414.1380
  Mol weight: 414.95

[Efficacy]
  Bronchodilator, beta2-Adrenergic receptor agonist

[Targets]
  ADRB2

[Pathways of the targets]
  cAMP signaling pathway (hsa04024)
  Neuroactive ligand-receptor interaction (hsa04080)

[Interactions]
  Drug interaction

[Class]
  Cardiovascular agent
  DG01456  Adrenergic receptor agonist
  DG01455  beta-Adrenergic receptor agonist
  DG01452  beta2-Adrenergic receptor agonist

[Classification]
  Drug groups > Cardiovascular agent > DG01456  Adrenergic receptor agonist > DG01455  beta-Adrenergic receptor agonist > DG01452  beta2-Adrenergic receptor agonist
  Target-based classification of drugs > G Protein-coupled receptors > Rhodopsin family > Adrenaline > ADRB2

[Comment]
  Phenethylamine derivative

[Cross-references]
  CAS: 38241-28-0
  PubChem: 47208031
  LigandBox: D06374
  J-GLOBAL: J244.557C
